Pathway: 7,8-dihydroneopterin triphosphate biosynthesis
Organism: Bacillus cereus (strain G9842)

Class: Cofactor biosynthesis

Sub-pathway: 7,8-dihydroneopterin triphosphate from GTP
Step 1 of 1: GTP cyclohydrolase 1, gene folE (BCG9842_B3778), UniProt B7IP89, EC 3.5.4.16
  GTP + H2O = 7,8-dihydroneopterin 3'-triphosphate + formate + H(+) [RHEA:17473]
  Evidence for the pathway: by sequence model
